Curated chemical-gene interactions, Comparative Toxicogenomics Database
Organism: Homo sapiens

The compound analog results in increased expression of mRNA:
- ANLN, ARFGEF2, ASF1B, ASPM, ATAD2, AURKA, AURKB, BIRC5, BRIP1, BUB1B, C1QTNF1-AS1, CCDC150, CCL13, CCL17, CCL18, CCL19, CCL21, CCL22, CCL26, CCL5, CCNB1, CCNB2, CCR7, CDC20, CDC25C, CDC45, CDC6, CDCA2, CDCA3, CDK1, CENPE, CENPF, CENPI, CENPW, CEP55, CKAP2L, COLQ, CREB1, CRLF2, CXCL10, CXCL11, CXCL8, CXCL9, CYP4Z1, DEPDC1, DEPDC1B, DIAPH3, DLGAP5, DSC2, DUOXA2, ECT2, ERAP2, ESPL1, EXO1, FABP6, FAM124B, FANCI, FBXO5, FBXW10B, FOXM1, FOXP3, FUT2, GATA3, GATB, GTSE1, H2AX, HMGB3, HMMR, IFNG, IGFL1, IL10, IL12B, IL13, IL17A, IL17F, IL18, IL1B, IL2, IL22, IL23A, IL2RA, IL31, IL32, IL33, IL4, IL5, IL6, IL7, IL7R, IL9, IQGAP3, KIF14, KIF18B, KIF20A, KIF23, KIF2C, KIF4A, KIFC1, KNL1, LCN2, LURAP1L, MKI67, MMP28, MND1, MOXD1, MR1, MTFR2, MX1, NCAPG, NCAPH, NEDD1, NUSAP1, OIP5, PCLAF, PI3, PIF1, PLAU, PLK4, POLQ, PRC1, PRR11, PTTG1, RAD51, RORC, RRM2, S100A7, S100A8, S100A9, SERPINA9, SMC2, SMC4, SNAP25, SPAG5, SPC24, SPI1, SPRR2C, STYK1, TBX21, TEX11, TGFB1, TK1, TNF, TNFRSF4, TNFSF4, TOP2A, TTK, TYMS, UBE2T, VASH1, ZGRF1 (PMID 24768652)

The compound analog results in decreased expression of mRNA:
- CADPS, CCBE1, CCL20, CFD, CHRDL1, COL1A1, CP, CPA3, DCN, DCT, EFEMP1, IFNA1, LORICRIN, LOXL4, LRRN4CL, LUM, MITF, MLANA, MMP2, MS4A2, NPR3, PAPPA, PI16, PID1, PTGDS, RPGRIP1L, SLC18A2, SSC5D, STMN2, SVEP1, TNXB, TPSAB1, TPSB2, WIF1, XPNPEP2 (PMID 24768652)

Effects on cell and tissue processes:
- the compound analog results in increased positive regulation of dendritic cell chemotaxis, in Skin (PMID 24768652)
- the compound analog results in increased positive regulation of eosinophil extravasation, in Skin (PMID 24768652)
- the compound analog results in increased positive regulation of T cell extravasation, in Skin (PMID 24768652)
- the compound analog results in increased positive regulation of type 2 immune response, in Skin (PMID 24768652)

Compound: Latex (MeSH D007840)
